# EPHB3 (EPH receptor B3)

Organism: Homo sapiens
Source: PhosphoSitePlus kinase-substrate dataset
Notation: residue and position, then seven residues on each side, with modifiable residues in lower case

Substrates (1):
- EPHB3 (EPH receptor B3): Y614 VyIDPFtyEDPNEAV in EphA2_TM (in vivo)
